Type: natural product

Targets:
1. GluA1 [GRIA1] (channel blocker, non-selective; human; selective for channels lacking GluA2)
2. GluA3 [GRIA3] (channel blocker, non-selective; human; selective for channels lacking GluA2)
3. GluA4 [GRIA4] (channel blocker, non-selective; human; selective for channels lacking GluA2)

Ligand: joro spider toxin